EC 4.2.1.99: 2-methylisocitrate dehydratase (BRENDA)
Reaction: (2S,3R)-3-hydroxybutane-1,2,3-tricarboxylate = (Z)-but-2-ene-1,2,3-tricarboxylate + H2O
Class: Lyases > Carbon-oxygen lyases > Hydro-lyases
Synonyms: (2S,3R)-3-Hydroxybutane-1,2,3-tricarboxylate hydro-lyase, Dehydratase, 2-methylisocitrate, 2/2-methylisocitrate dehydratase
BRENDA pathways: propionate fermentation
KEGG pathways: Propanoate metabolism
MetaCyc pathways: 2-methylcitrate cycle I; 2-methylcitrate cycle II

Protein:
- Yarrowia lipolytica [Aoki 1995, Tabuchi 1995]
- the absence of 2-methylisocitrate dehydratase, PrpD, is compensated by the activity of SoAcnD and SoPrpF, SoAcnD has 2-methylcitrate dehydratase (EC 4.2.1.79) activity and PrpF has aconitate isomerase (EC 5.3.3.7) activity; no activity in Shewanella oneidensis strain MR-1 [Rocco 2017]
- B3TZE0; Advenella mimigardefordensis, Advenella mimigardefordensis DPN7T [Wuebbeler 2008]

Natural substrates and products:
- (2S,3R)-3-Hydroxybutane-1,2,3-tricarboxylate -> ? (constitutively synthesized, no regulatory function in the methylcitric acid cycle. The enzyme is supposed to have evolutionarily developed from a hypothetical and prototypical isocitrate dehydratase); Yarrowia lipolytica [Tabuchi 1995]
- (2S,3R)-3-Hydroxybutane-1,2,3-tricarboxylate -> ? (the enzyme is involved in methylcitric acid cycle for propionate metabolism); Yarrowia lipolytica [Aoki 1995, Tabuchi 1995]

Substrates and products:
- (2S,3R)-3-Hydroxybutane-1,2,3-tricarboxylate -> (Z)-But-2-ene-1,2,3-tricarboxylate + H2O; Yarrowia lipolytica [Tabuchi 1995]
- (2S,3R)-3-Hydroxybutane-1,2,3-tricarboxylate -> (Z)-But-2-ene-1,2,3-tricarboxylate + H2O (no activity with: 2-methylcitrate, citrate, cis-aconitate, trans-aconitate, isocitrate); Yarrowia lipolytica [Aoki 1995]
- (2S,3R)-3-Hydroxybutane-1,2,3-tricarboxylate -> (Z)-But-2-ene-1,2,3-tricarboxylate + H2O (r); Yarrowia lipolytica [Aoki 1995]

Cofactors:
- no cofactor required; Yarrowia lipolytica [Tabuchi 1995]

Inhibitors (-):
- 2R,3S-Isocitrate (competitive); Yarrowia lipolytica [Tabuchi 1995]
- iodoacetate (weak); Yarrowia lipolytica [Tabuchi 1995]
- PCMB (weak); Yarrowia lipolytica [Tabuchi 1995]
- threo-DL-Isocitrate (weak); Yarrowia lipolytica [Tabuchi 1995]

KM:
- 0.018 mM for (2S,3R)-3-hydroxybutane-1,2,3-tricarboxylate; Yarrowia lipolytica [Aoki 1995]

Specific activity:
- 1.33 µmol/min/mg; Yarrowia lipolytica [Aoki 1995]

Variants:
- transposon mutagenesis. In one disulfide 3,3-dithiodipropionic acid (DTDP)-negative (Jhw13b) and one DTDP-leaky (JhwAA14) mutant, Tn5::mob is mapped in a gene encoding a putative bifunctional aconitate hydratase 2/2-methylisocitrate dehydratase (AcnB, EC 4.2.1.3). AcnB dehydrates 2-methylcitric acid to 2-methyl-cis-aconitic acid and subsequently hydrates it to 2-methylisocitric acid; Advenella mimigardefordensis [Wuebbeler 2008]

Molecular weight:
- 69000 Da (gel filtration); Yarrowia lipolytica [Aoki 1995]

Temperature optimum:
- 45 °C; Yarrowia lipolytica [Aoki 1995]

Thermal stability:
- 30 °C (stable up to); Yarrowia lipolytica [Aoki 1995]
- 60 °C (30 min, complete loss of activity); Yarrowia lipolytica [Aoki 1995]

Names used:
- 2/2-methylisocitrate dehydratase (bifunctional enzyme: aconitate hydratase, 2/2-methylisocitrate dehydratase); Advenella mimigardefordensis [Wuebbeler 2008]

References:
[Aoki 1995] Aoki, H.; Uchiyama, H.; Umetsu, H.; Tabucji, T. Isolation of 2-methylisocitrate dehydratase, a new enzyme serving in the methylcitric acid cycle for propionate metabolism, from Yallowia lipolytica (1995), Biosci. Biotechnol. Biochem., 59, 1825-1828.
[Tabuchi 1995] Tabuchi, T.; Umetsu, H.; Aoki, H.; Uchiyama, H. Characteristics of 2-methylisocitrate dehydratase, isolated from Yallowia lipolytica, in comparison with aconitase (1995), Biosci. Biotechnol. Biochem., 59, 2013-2017.
[Wuebbeler 2008] Wuebbeler, J.H.; Bruland, N.; Kretschmer, K.; Steinbuechel, A. Novel pathway for catabolism of the organic sulfur compound 3,3-dithiodipropionic acid via 3-mercaptopropionic acid and 3-Sulfinopropionic acid to propionyl-coenzyme A by the aerobic bacterium Tetrathiobacter mimigardefordensis strain DPN7 (2008), Appl. Environ. Microbiol., 74, 4028-4035.
[Rocco 2017] Rocco, C.J.; Wetterhorn, K.M.; Garvey, G.S.; Rayment, I.; Escalante-Semerena, J.C. The PrpF protein of Shewanella oneidensis MR-1 catalyzes the isomerization of 2-methyl-cis-aconitate during the catabolism of propionate via the AcnD-dependent 2-methylcitric acid cycle (2017), PLoS ONE, 12, e0188130 .